Mithramycin biosynthesis, 4-demethylpremithramycinone => mithramycin
KEGG module M00782
Type: Pathway module

[Reaction steps]
1. 4-Demethylpremithramycinone => Premithramycinone. 4-Demethylpremithramycinone + S-Adenosyl-L-methionine <=> Premithramycinone + S-Adenosyl-L-homocysteine (R06715, EC 2.1.1.-); catalysed by O-methyltransferase (mtmMI, K15959).
2. Premithramycinone => Premithramycin A1. Premithramycinone + dTDP-D-olivose <=> Premithramycin A1 + dTDP (R06716, EC 2.4.1.-); catalysed by glycosyltransferase (mtmGIV, K15960).
3. Premithramycin A1 => Premithramycin A2'. Premithramycin A1 + dTDP-D-oliose <=> Premithramycin A2' + dTDP (R06717, EC 2.4.1.-); catalysed by glycosyltransferase (mtmGIII, K15961).
4. Premithramycin A2' => Premithramycin A3'. Premithramycin A2' + dTDP-D-mycarose <=> Premithramycin A3' + dTDP (R06718); catalysed by glycosyltransferase (mtmGIV, K15960).
5. Premithramycin A3' => Premithramycin A3. Premithramycin A3' + S-Adenosyl-L-methionine <=> Premithramycin A3 + S-Adenosyl-L-homocysteine (R06719, EC 2.1.1.-); catalysed by C-methyltransferase (mtmMII, K15963).
6. Premithramycin A3 => 3A-Deolivosylpremithramycin B. Premithramycin A3 + dTDP-D-olivose <=> 3A-Deolivosylpremithramycin B + dTDP (R09351, EC 2.4.1.-); catalysed by glycosyltransferase (mtmGI, K15964).
7. 3A-Deolivosylpremithramycin B => Premithramycin B. 3A-Deolivosylpremithramycin B + dTDP-D-olivose <=> Premithramycin B + dTDP (R09352, EC 2.4.1.-); catalysed by glycosyltransferase (mtmGII, K15965).
8. Premithramycin B => Mithramycin DK. Premithramycin B + NADPH + H+ + Oxygen <=> Mithramycin DK + NADP+ + CO2 (R09353, EC 1.14.13.-); catalysed by monooxygenase (mtmOIV, K15966).
9. Mithramycin DK => Mithramycin. Mithramycin DK <=> Mithramycin (R09354); catalysed by ketoreductase (mtmW, K15967).

[Required orthologs, block by block]
1. O-methyltransferase (mtmMI, K15959)
2. glycosyltransferase (mtmGIV, K15960)
3. glycosyltransferase (mtmGIII, K15961)
4. C-methyltransferase (mtmMII, K15963)
5. glycosyltransferase (mtmGI, K15964)
6. glycosyltransferase (mtmGII, K15965)
7. monooxygenase (mtmOIV, K15966)
8. ketoreductase (mtmW, K15967)

[Logical definition]
K15959 K15960 K15961 K15963 K15964 K15965 K15966 K15967

[Pathways]
- Biosynthesis of type II polyketide products (map01057)
- Metabolic pathways (map01100)
- Biosynthesis of secondary metabolites (map01110)
